Organism: Homo sapiens
Assembly: Heterotrimer

Components:
SCN1A (Sodium channel protein type 1 subunit alpha, UniProt P35498), 1 copy
SCN1B (Sodium channel regulatory subunit beta-1, UniProt Q07699), 1 copy
SCN4B (Sodium channel regulatory subunit beta-4, UniProt Q8IWT1), 1 copy

Disease: A complex neurodevelopmental disorder characterized by a range of developmental delays and epileptic encephalopathy phenotypes. Seizure onset is variable and intellectual disability is variable in presence and severity [MONDO:0100062].; Seizures associated with febrile episodes in childhood without any evidence of intracranial infection or defined pathologic or traumatic cause. It is a common condition, affecting 2-5% of children aged 3 months to 5 years. The majority are simple febrile seizures (generally defined as generalized onset, single seizures with a duration of less than 30 minutes). Complex febrile seizures are characterized by focal onset, duration greater than 30 minutes, and/or more than one seizure in a 24 hour period. The likelihood of developing epilepsy following simple febrile seizures is low. Complex febrile seizures are associated with a moderately increased incidence of epilepsy [MONDO:0800329].; Any familial or sporadic hemiplegic migraine in which the cause of the disease is a mutation in the SCN1A gene [MONDO:0012320].; An adolescence-adult electroclinical syndrome starting in adolescence exhibiting generalized tonic-clonic seizures as the only seizure type [EFO:0007262]; A severe form of epileptic encephalopathy characterized by generalized tonic, clonic, and tonic-clonic seizures that are initially induced by fever and begin during the first year of life. Later, patients also manifest other seizure types, including absence, myoclonic, and simple and complex partial seizures. Psychomotor development delay is observed around the second year of life. Some patients manifest a borderline disease phenotype and do not necessarily fulfill all diagnostic criteria for core DRVT. DRVT is considered to be the most severe phenotype within the spectrum of generalized epilepsies with febrile seizures-plus [MONDO:0100135].
Rhea reactions: RHEA:34963
Reactome: R-HSA-443632
PDB structures: 7DTD
EMDB maps: EMD-30851
Evidence: biological system reconstruction evidence based on paralogy evidence used in manual assertion (ECO:0005546)
References: PMID 33712547, PMID 22473783, PMID 22992729

Complex: Nav1.1 voltage-gated sodium channel complex, SCN1B-SCN4B variant
Complex Portal accession: CPX-8641

Voltage-gated sodium (Nav) channel required for the initiation and transmission of electrical impulses and carries Na+ inward across an excitable membrane. SNCA1 channels are found primarily in the central nervous system.

Properties: The heterotrimeric channel consists of a single pore-forming alpha subunit, a non-covalently linked beta1 or beta3 subunit, and a covalently disulfide-linked beta2 or beta4 subunit. The alpha-subunit has 24 transmembrane segments organized into four domains, each of which contains 6 segments (S1-S6). The first four segments (S1-S4) of each domain form the voltage-sensor domain, and S5, S6 and the pore-loop between them form the central pore through which Na+ ions travel down their electrochemical gradient..The intracellular ends of the four pore-lining S6 helices form an activation gate at the intracellular surface of the membrane whilst the loop connecting domains III and IV forms an inactivation gate.

Gene Ontology: voltage-gated sodium channel complex (GO:0001518); membrane depolarization during action potential (GO:0086010); voltage-gated sodium channel activity (GO:0005248)